Target: EMD
Organism: Homo sapiens
Identifier: P50402
Protein name: Emerin

Regulation collected from pathway and interaction resources:
- BANF1 (Barrier-to-autointegration factor) activates EMD [HINT, HPRD, HuRI, IntAct, Lit-BM-17, SPIKE, Wang; PMID 11792821, 12163176, 17355960, 19789182, 22399800, 25502805, 25910212, 30137533, 31185657, 33744941, 11792822, 31515488, 32296183, 32814053, 17620012, 16189514]
- SRC (Proto-oncogene tyrosine-protein kinase Src) inhibits EMD [HPRD, PhosphoSite, REACH, SIGNOR, Sparser, iPTMnet, phosphoELM; PMID 19789182, 29684168, 24365856, 24609268, 25008017, 31693005, 32290470]
- ABL1 (Tyrosine-protein kinase ABL1) acts on EMD [HPRD, PhosphoSite, REACH, iPTMnet, phosphoELM; PMID 16857009, 24365856]
- PRKACA (cAMP-dependent protein kinase catalytic subunit alpha) acts on EMD [HPRD, PhosphoSite, iPTMnet, phosphoELM; PMID 16204256, 16972941]
- AR (Androgen receptor) regulates transcription of EMD [HTRIdb; PMID 20610535]
- Phosphorylation at Tyr19 by SRC [PhosphoSite]; ABL1 [PhosphoSite]
- Phosphorylation at Tyr41 by SRC [PhosphoSite, phosphoELM]; ABL1 [PhosphoSite, phosphoELM]
- Phosphorylation at Ser49 by PRKACA [HPRD, PhosphoSite, phosphoELM]
- Phosphorylation at Tyr59 by SRC [HPRD, PhosphoSite, REACH, SIGNOR, Sparser, phosphoELM; PMID 19789182, 24365856, 24609268]; ABL1 [HPRD, PhosphoSite, REACH, phosphoELM; PMID 24365856]
- Phosphorylation at Tyr74 by SRC [HPRD, PhosphoSite, REACH, SIGNOR, Sparser, phosphoELM; PMID 19789182, 24365856, 24609268, 25008017, 29684168, 31693005, 32290470]; ABL1 [HPRD, PhosphoSite, REACH, phosphoELM; PMID 24365856]
- Phosphorylation at Tyr85 by SRC [HPRD, PhosphoSite, phosphoELM]; ABL1 [HPRD, PhosphoSite, phosphoELM]
- Phosphorylation at Tyr90 by SRC [HPRD, PhosphoSite]; ABL1 [HPRD, PhosphoSite]
- Phosphorylation at Tyr94 by SRC [HPRD, PhosphoSite]; ABL1 [HPRD, PhosphoSite]
- Phosphorylation at Tyr95 by SRC [HPRD, PhosphoSite, REACH, SIGNOR, Sparser, phosphoELM; PMID 19789182, 24365856, 24609268, 25008017, 29684168, 31693005, 32290470]; ABL1 [HPRD, PhosphoSite, REACH, phosphoELM; PMID 24365856]
- Phosphorylation at Tyr99 by SRC [HPRD, PhosphoSite, phosphoELM]; ABL1 [HPRD, PhosphoSite, phosphoELM]
- Phosphorylation at Tyr105 by SRC [HPRD, PhosphoSite, phosphoELM]; ABL1 [HPRD, PhosphoSite, phosphoELM]
- Phosphorylation at Tyr155 by ABL1 [PhosphoSite]
- Phosphorylation at Tyr161 by SRC [HPRD, PhosphoSite, phosphoELM]; ABL1 [HPRD, PhosphoSite, phosphoELM]
- Phosphorylation at Tyr167 by SRC [HPRD, PhosphoSite, REACH, phosphoELM; PMID 24365856]; ABL1 [HPRD, PhosphoSite, REACH, phosphoELM; PMID 24365856]
- Phosphorylation at Tyr181 by SRC [PhosphoSite]
- Phosphorylation at Tyr182 by SRC [PhosphoSite]
- Binding partners, no direction known: ABT1 [HuRI, IntAct; PMID 25416956, 32296183]; ACTB [HINT, HPRD, InnateDB, SPIKE; PMID 12670476, 15328537, 17620012, 16189514]; AKAP8L [HPRD, SPIKE; PMID 11034899, 16189514]; BCLAF1 [HPRD, Lit-BM-17, SPIKE; PMID 15009215, 17145710]; BEND7 [HINT, HPRD, HuRI, IntAct, SPIKE; PMID 25910212, 16189514, 25416956, 32296183]; BYSL [HuRI, InnateDB, IntAct; PMID 25416956, 32296183]; CATSPER1 [HINT, HuRI, IntAct; PMID 25910212, 25416956, 32296183]; CEP70 [HINT, IntAct; PMID 25910212, 25416956]; CFTR [HINT, SPIKE; PMID 17110338, 26618866, 17145710]; COPS6 [HPRD, SPIKE; PMID 16169070]; CREB3 [HINT, HPRD, SPIKE; PMID 25910212, 16189514]; DPPA4 [HPRD, SPIKE; PMID 16169070]; FATE1 [HINT, HPRD, HuRI, IntAct, SPIKE; PMID 25910212, 16189514, 25416956, 32296183, 16713569]; KASH5 [HINT, HuRI, IntAct; PMID 25910212, 27107012, 32296183]; LMNA [BioGRID, HINT, HPRD, IntAct, Lit-BM-17, SPIKE; PMID 10673356, 11173535, 11587540, 12755701, 14597414, 21346760, 27676213, 29568061, 30488537, 11313760, 12670476, 17620012, 22412018, 24927568, 16189514]; LUZP4 [HINT, HuRI, IntAct; PMID 25910212, 25416956, 32296183]; MEOX2 [HINT, HuRI; PMID 25910212]; SH3GL2 [HPRD, Lit-BM-17, SPIKE; PMID 16169070, 16713569]; SH3GL3 [HPRD, SPIKE; PMID 16169070, 16713569]; SUN2 [HINT, IntAct; PMID 19933576, 30833792]; SYNE1 [HPRD, Lit-BM-17; PMID 12163176, 17462627]; TMEM201 [HuRI, IntAct; PMID 21610090, 32296183]; TRAF3IP3 [HINT, HuRI, IntAct; PMID 25910212, 25416956, 32296183]; TRIM42 [HINT, IntAct; PMID 25910212, 25416956]; VAPB [HINT, IntAct; PMID 25910212, 35271311]; YTHDC1 [HPRD, Lit-BM-17; PMID 12755701]

Intercellular roles and location: intracellular, transmembrane, transmembrane predicted